A drug

## Properties
Component: Eprosartan mesylate, Hydrochlorothiazide

## Efficacy
Antihypertensive

## Diseases
Hypertension

## Class
Cardiovascular agent
DG01925  Renin-angiotensin system inhibitor
DG03231  Antihypertensive

The drug described above: Eprosartan mesylate and hydrochlorothiazide
KEGG drug D10283
Also called: Teveten htc (TN)

## Classification
Anatomical Therapeutic Chemical (ATC) classification > C CARDIOVASCULAR SYSTEM > C09 AGENTS ACTING ON THE RENIN-ANGIOTENSIN SYSTEM > C09D ANGIOTENSIN II RECEPTOR BLOCKERS (ARBs), COMBINATIONS > C09DA Angiotensin II receptor blockers (ARBs) and diuretics > C09DA02 Eprosartan and diuretics
Drug groups > Cardiovascular agent > DG01925  Renin-angiotensin system inhibitor
Drug groups > Cardiovascular agent > DG03231  Antihypertensive

## Comment
ATC code: C09DA02

## Cross-references
PubChem: 163312314
